Organism: Homo sapiens
Category: Metabolite Pathway / Metabolic

## Summary
Calcium saccharate is a drug that is not metabolized by the human body as determined by current research and biotransformer analysis. Calcium saccharate passes through the liver and is then excreted from the body mainly through the kidney.

## Proteins
Solute carrier organic anion transporter family member 1B1 (SLCO1B1, Q9Y6L6)

## Compounds and other labels in the diagram
Calcium; Liver

## References
PMID 29126136, PMID 10358072, PMID 10601278, PMID 10644574

Pathway: Calcium saccharate Drug Metabolism (SMP0130579)